Candidate Homo sapiens genes, from OCR of the figure and alias matching: TYRP1, DCD, KITLG, TLR1, CDKN2A, PLD3, PLD5, PLD1, PLD2, PLD4, PLD6, ACAN, MBNL1

Caption: Photoreceptors regulate cell growth through altered auxin synthesis, transport and signalling. ➀ Wavelength-specific activation of the photoreceptors UV Resistance Locus 8 (UVR8), cry, phyB and phyA triggers their nuclear accumulation []. PhyB activation by red light is reversed by far-red light and spontaneous conversion that is accelerated at high temperature [,,]. ➁ Active photoreceptors trigger Phytochrome Interacting Factor (PIF) phosphorylation, which leads to degradation for PIF4 and PIF5 and inactivation for PIF7 []. ➂ Free PIFs bind to promotors of YUCCAs, HFR1 and many other target genes and stimulate their expression [,,,,,,,,]. HFR1, which is stabilised in UV-B via UVR8, inhibits DNA binding of PIFs []. ➃ Auxin synthesis mainly occurs in a two-step pathway [,,,,]. Trp is first converted to IPyA by TAA1 and TARs [,,]. IPyA is next converted to active IAA auxin via YUCCA [,,]. Negative feedback on IPyA levels occurs through reversal to Trp via VAS1 and IPyA glucosylation by UGT76F1 [,]. IAA is also inactivated by conjugation to amino acids via GH3 proteins []. ➄ In the nucleus, IAA interacts with the TIR1/AFB receptors of the SCFTIR1/AFB receptor complex. Upon IAA binding, SCFTIR1/AFB ubiquitinates Auxin/Indole Acetic Acids (AUX/IAA) proteins, which leads to AUX/IAA degradation []. In the absence of IAA, AUX/IAAs inhibit auxin signalling by interacting with Auxin Response Factors (ARFs), preventing their DNA binding and transcriptional activity. ARF activity is further reduced by photoreceptor stabilisation of AUX/IAAs, and the formation of a transcriptionally inactive photoreceptor-AUX/IAA-ARF complex [,,]. PhyB inactivation in persistent shade enhances auxin signalling through reduced expression of the TIR1-targeting miR393 []. ➅ The transcriptional activity of ARFs is reinforced by the formation of a trans-activating transcription factor module together with BZR and PIF [,,]. BZR1, ARF and PIF are all inhibited by interaction with growth-repressive DELLA proteins, forming the BAP/D module []. DELLA repression is alleviated by GA-mediated DELLA degradation in persistent shade conditions. Besides DELLAs, various active photoreceptors have also been shown to inhibit the activity of BZR1, ARF and PIF [,,]. Active BZR1, ARF and PIF target many shared and unique target genes, including genes involved in auxin inactivation and transport, as well as gibberellin synthesis and cell growth [,]. ➆ Phot1 associates with NPH3 at the plasma membrane []. Phot1 activation by unilateral blue light leads to phot1 autophosphorylation. This triggers NPH3 dephosphorylation and a loss of PIN3 from the outer endodermal plasma membrane on the illuminated side of the hypocotyl (for details see ) [,,]. ➇ Polar redistribution of PIN3 occurs in response to photoreceptor cues [,,]. Moreover, PIN3 can be phosphorylated by PID, D6PK and AGC1-12 kinases that are required for various photoreceptor-mediated growth responses [,,]. Polar localisation of PIN3 allows for directed auxin flow towards target tissues (for details see ). ➈ Auxin stimulates apoplast acidification through SAUR19-mediated activation of H+-ATPases [,,]. This enhances the activity of cell wall modifying enzymes and results in acid growth [,,,,]. This figure was created using BioRender.com.
Paper: Photoreceptors Regulate Plant Developmental Plasticity through Auxin. Jesse J. Küpers, et al. Plants (Basel). 2020 Aug;9(8):940. PMC7463442, F1
Pathway figure: Photoreceptors regulate cell growth through altered auxin synthesis, transport and signalling
